benzoate biosynthesis II (CoA-independent, non-β-oxidative)

Organism: Arabidopsis thaliana
Source: AraCyc PMN 17

Identifier: PWY-6444
Pathway class: Benzoate Biosynthesis
Linked pathways: L-phenylalanine -> L-phenylalanine biosynthesis II
References: PMID 11882941, 15286288, 19292760, 19297586, 16600669, 11219576, 12502351

Summary:
General Background Benzoic acid, derived from phenylalanine, is a precuror to several important benzenoid compounds, including floral scent constituents, such as phenylethylbenzoate, benzylbenzoate methyl benzoate [PMID 15286288, 12884048, 12226525, 12361714]; the defense signaling compounds salicylic acid (SA) and its derivatives [PMID 19400653, 19820324], and a number of pharmacologically active compounds, such as taxol [PMID 11095755] (rev in [PMID 16600669]). An important step in the creation of benzoic acid is the cleavage of two carbon atoms from the 3-carbon side-chain present on trans-cinnamic acid. At least three different chain-shortening routes have been proposed in plants [PMID 15286288] and there is evidence that a subset of the different pathways may operate in individual species, and may differentially contribute to benzoic acid biosynthesis within each species. For example, Petunia x hybrida has at least two pathways present (this pathway and benzoate biosynthesis I (CoA-dependent, β-oxidative)), whereas cucumber (Cucumis sativus) and Nicotiana attenuata seem to lack this variant [PMID 11219576] and Hypericum androsaemum relies on a third pathway (benzoate biosynthesis III (CoA-dependent, non-β-oxidative)) that incorporates elements of the other two variants. A greater understanding of the metabolic pathways involved in benzoic acid biosynthesis may contribute to genetic engineering efforts aimed at altering floral scents, modifying SA-based defense responses, and increasing the production of pharmaceutically important compounds [PMID 17234289, 17511599]. Although benzoate biosynthesis has been primarily studied in plants, there is evidence that Streptomyces maritimus bacteria make benzoyl-CoA using the early steps in the benzoate biosynthesis I (CoA-dependent, β-oxidative) pathway [PMID 12502351]. About This Pathway In this pathway, the chain shortening is accomplished through the removal of an acetate in the third reaction giving rise to benzaldehyde. Although this compound does not function as an intermediate in the benzoate biosynthesis I (CoA-dependent, β-oxidative) pathway, the characterization of benzaldehyde dehydrogenases in snapdragon and Arabidopsis indicate that benzoic acid can be generated from this precursor in a subset of plant species [PMID 19292760, 19297586]. PAL, the enzyme catalyzing the first step in this reaction is subject to regulation in many plant species and thus controls the flux through many secondary metabolic biosynthetic pathways. More specific regulation may be achieved in this pathway through fine-tuned expression of downstream enzymes. For example, transcript levels of the snapdragon benzaldehyde dehydrogenase are highest in the parts of the flower that produce scent (the upper and lower petal lobes) and they also show developmental and diurnal changes that are correlated with the production of methylbenzoate and benzoic acid respectively [PMID 19292760]. On the other hand benzaldehyde dehydrogenase / benzaldehyde oxidase transcripts seem to be expressed predominantly in developing seeds in Arabdopsis [PMID 19297586]. Despite years of study, little is known about the subcellular localization of various components of the benzoic acid biosynthesis pathways. The finding that the snapdragon benzaldehyde dehydrogenase localizes to the mitochondria [PMID 19292760] while the Arabidopsis benzaldehyde dehydrogenase / benzaldehyde oxidase lacks any discernable targeting signal and thus likely resides in the cytosol [PMID 19297586] may further complicate efforts to study the compartmentalization of this pathway.

Steps:
1. L-phenylalanine => trans-cinnamate + ammonium (EC 4.3.1.25, 4.3.1.24; PHENYLALANINE-AMMONIA-LYASE-RXN)
   enzyme: phenylalanine/tyrosine ammonia-lyase, encoded by AT3G10340, AT3G61870
   enzyme: phenylalanine ammonia lyase, encoded by PAL1 (AT2G37040); evidence: PMID 7888622
   enzyme: phenylalanine ammonia-lyase, encoded by PAL2 (AT3G53260), PAL3 (AT5G04230)
2. trans-cinnamate + H2O => benzaldehyde + acetate (EC 4.1.2; RXN-24254)
   no enzyme is linked to this step in the database
3. benzaldehyde + H2O + NAD+ <=> benzoate + NADH + 2 H+ (EC 1.2.1.28; BENZALDEHYDE-DEHYDROGENASE-NAD+-RXN)
   enzyme: benzaldehyde dehydrogenase, encoded by AAO4 (AT1G04580); inhibited by Cu2+; evidence: PMID 19297586. Note: A protein was purified by serial chromatography from seeds and leaves of Arabidopsis thaliana. The protein was shown to have benzaldehyde oxidase activity. This enzyme was recombinantly expressed in E.coli and increased 3 folds the levels of BO activity in the crude bacterial extracts [PMID 19297586].
   enzyme: benzaldehyde dehydrogenase (NAD(+)), encoded by AT1G02590

Genes (16): PAL4, PAL1, PAL2, PAL3, AT3G61870, AO4, AT1G02590, ALDH2B7, ALDH2C4, ALDH2B4, ALDH3F1, ALDH22A1, ALDH3I1, ALDH7B4, ALDH3H1, DME
